Reaction: NADH + imidazole-4-acetate + O2 = 5-hydroxy-4-imidazoleacetate + NAD(+) + H2O
Mass and charge balanced.
Compounds:
- NADH (MNXM10; chebi:57945), C21H27N7O14P2, charge -2, SMILES NC(=O)C1=CN([C@@H]2O[C@H](COP(=O)([O-])OP(=O)([O-])OC[C@H]3O[C@@H](N4C=NC5=C4N=CN=C5N)[C@H](O)[C@@H]3O)[C@@H](O)[C@H]2O)C=CC1
- imidazole-4-acetate (MNXM728089; chebi:57969), C5H5N2O2, charge -1, SMILES O=C([O-])CC1=CNC=N1
- O2 (MNXM735438; chebi:15379), O2, charge 0, SMILES O=O
- 5-hydroxy-4-imidazoleacetate (MNXM1371170; metacycM:5-HYDROXY-4-IMIDAZOLEACETATE), C5H4N2O3, charge -2, SMILES O=C([O-])C[C-]1NC=NC1=O
- NAD(+) (MNXM8; chebi:57540), C21H26N7O14P2, charge -1, SMILES NC(=O)C1=CC=C[N+]([C@@H]2O[C@H](COP(=O)([O-])OP(=O)([O-])OC[C@H]3O[C@@H](N4C=NC5=C4N=CN=C5N)[C@H](O)[C@@H]3O)[C@@H](O)[C@H]2O)=C1
- H2O (WATER; mnx:WATER), H2O, charge 0, SMILES [H]O[H]

The same reaction in each source database:
- MetaCyc: 4-imidazoleacetate + NADH + dioxygen => 5-hydroxy-4-imidazoleacetate + NAD+ + H2O

Names: imidazoleacetate 4-monooxygenase
EC numbers: 1.14.13.5 (imidazoleacetate 4-monooxygenase)
Source identifiers: MetaCyc IMIDAZOLEACETATE-4-MONOOXYGENASE-RXN
MetaNetX MNXR197573
